perfluorooctanoic acid
Sus scrofa, Comparative Toxicogenomics Database, MeSH C023036

Perfluorooctanoic acid results in decreased phosphorylation of protein:
- AKT1 (PMID 38145882)

Perfluorooctanoic acid binds to protein:
- ALB (PMID 38518100)

Effects on cell and tissue processes:
- perfluorooctanoic acid affects acrosome reaction, in Spermatozoa (PMID 39510201)
- RAB34 protein promotes the reaction [perfluorooctanoic acid affects acrosome reaction], in Spermatozoa (PMID 39510201)
- perfluorooctanoic acid results in decreased peptidyl-tyrosine phosphorylation, in Spermatozoa (PMID 38145882)
- perfluorooctanoic acid results in decreased protein arginine kinase activity, in Spermatozoa (PMID 38145882)
- perfluorooctanoic acid inhibits the reaction [Heparin results in increased sperm capacitation], in Spermatozoa (PMID 38145882)
- perfluorooctanoic acid results in decreased sperm motility, in Spermatozoa (PMID 38145882, 39510201)
- RAB14 protein promotes the reaction [perfluorooctanoic acid results in decreased sperm motility], in Spermatozoa (PMID 39510201)
- RAB25 protein promotes the reaction [perfluorooctanoic acid results in decreased sperm motility], in Spermatozoa (PMID 39510201)
